Mesophyll, leaf
Brassica rapa, GreenCells

Tissue: leaf

Published markers (48):
- LOC103829313 (sucrose transport protein SUC2)
- LOC103851766 (photosynthetic NDH subunit of lumenal location 4, chloroplastic)
- LOC103862822 (photosystem I chlorophyll a/b-binding protein 2, chloroplastic)
- LOC103831701 (sucrose transport protein SUC1)
- LOC103841151 (30S ribosomal protein 2, chloroplastic)
- LOC103828761 (transcription factor MYB15)
- LOC103863782 (ribulose bisphosphate carboxylase small chain, chloroplastic)
- LOC103843346 (phytochrome A)
- LOC103840854 (stress enhanced protein 1, chloroplastic)
- LOC103837381 (transcription factor MYB28)
- LOC103854544 (transcription factor bHLH78)
- LOC103828916 (chlorophyll a-b binding protein 1, chloroplastic)
- LOC103848533 (30S ribosomal protein 2, chloroplastic)
- LOC103850948 (beta carbonic anhydrase 1, chloroplastic)
- LOC103850064 (beta carbonic anhydrase 1, chloroplastic)
- LOC103857259 (transcription factor bHLH137)
- LOC103853033 (chlorophyll a-b binding protein 7, chloroplastic)
- LOC117133689 (ribulose bisphosphate carboxylase small chain, chloroplastic)
- LOC103866196 (axial regulator YABBY 1)
- LOC103842881 (chlorophyll a-b binding protein CP24, chloroplastic)
- LOC103828715 (transcription factor bHLH77)
- LOC103860592 (transcription factor MYB28)
- LOC103859998 (transcription factor MYB15)
- LOC103856075 (phytochrome E)
- LOC103863484 (30S ribosomal protein 2, chloroplastic)
- LOC103860327 (chlorophyll a-b binding protein 2.1, chloroplastic)
- LOC103835863 (photosystem I chlorophyll a/b-binding protein 6, chloroplastic)
- LOC103870985 (beta carbonic anhydrase 1, chloroplastic)
- LOC103833774 (transcription factor MYB15)
- LOC103837002 (chlorophyll a-b binding protein 2.4, chloroplastic)
- LOC103864160 (ribulose bisphosphate carboxylase small chain F1, chloroplastic)
- LOC103841392 (chlorophyll a-b binding protein 6, chloroplastic)
- LOC103830131 (axial regulator YABBY 1)
- LOC103858163 (axial regulator YABBY 1)
- LOC103833333 (EPIDERMAL PATTERNING FACTOR-like protein 9)
- LOC103868296 (phytochrome C)
- LOC103854958 (transcription factor MYB28)
- LOC103830300 (photosystem I chlorophyll a/b-binding protein 2, chloroplastic)
- LOC103863779 (ribulose bisphosphate carboxylase small chain F1, chloroplastic)
- LOC103828920 (chlorophyll a-b binding protein 1, chloroplastic-like)
- LOC103857779 (protein PHLOEM PROTEIN 2-LIKE A2)
- LOC103836017 (chlorophyll a-b binding protein CP24 10B, chloroplastic)
- LOC103830824 (sucrose transport protein SUC1)
- LOC103829997 (chlorophyll a-b binding protein 6, chloroplastic)
- LOC103835251 (chlorophyll a-b binding protein 1, chloroplastic)
- LOC103854220 (chlorophyll a-b binding protein 2.4, chloroplastic)
- LOC103872378 (chlorophyll a-b binding protein CP24, chloroplastic)
- LOC103862714 (chloroplast stem-loop binding protein of 41 kDa a, chloroplastic)
